MAP3K8
Organism: Homo sapiens

Complexes listed under this subunit:
1. MAP3K8 x3 [PDB; PDB:4y85, PDB:4y83, PDB:5iu2]